References for The Photosynthetic Membrane-like Light-driven Cation Transport (PMLCT) Family (TC 1.D.301)

Nie, X., L. Li, M. Sun, T. Xiao, Z. Hu, and Z. Liu. (2024). Photosynthetic-Membrane-Like Ion Translocation in Visible-Light-Harvesting Nanofluidic Channels. Small 20: e2311531.